Organism: Homo sapiens
Source: MitoCarta3.0 (Rath et al. 2021, PMID:33174596)

Members (2):
- GLRX2 (glutaredoxin 2): (matrix)
- TXN2 (thioredoxin 2): (matrix)

Mitochondrial pathway: Vitamin C metabolism
Parent terms: is a Vitamin metabolism
